SHANK2
Organism: Homo sapiens
Protein name: SH3 and multiple ankyrin repeat domains protein 2

Receptors in cell-cell communication lists:
- ADGRL1 (Adhesion G protein-coupled receptor L1): listed by Cellinker (via LIANA), ICELLNET v2; Adhesion GPCR; PMID 10964907
- CFTR (Cystic fibrosis transmembrane conductance regulator): listed by CellTalkDB, LIANA consensus; PMID 14679199
- ADGRL2 (Adhesion G protein-coupled receptor L2): listed by Cellinker (via LIANA)